Reaction: H(+) (MNXM1) + 2-Chloro-5-methyl-cis-dienelactone (MNXM6064) + chloride (MNXM735978) = 3,5-Dichloro-2-methylmuconate (MNXM5499)
Mass and charge balanced.

The same reaction in each source database:
- KEGG: 3,5-Dichloro-2-methylmuconate <=> 2-Chloro-5-methyl-cis-dienelactone + Hydrochloric acid
- ModelSEED: 3,5-Dichloro-2-methylmuconate = Cl- + 2-Chloro-5-methyl-cis-dienelactone

Names: chloromuconate cycloisomerase; R09221
EC numbers: 5.5.1.7 (chloromuconate cycloisomerase)
Source identifiers: KEGG R09221, ModelSEED rxn16083
MetaNetX MNXR112658
